RBM10 (RNA binding motif protein 10)
Homo sapiens, PhosphoSitePlus regulatory sites

Protein type: C2H2-type zinc finger protein; RNA splicing; RNA-binding
UniProt: P98175

Modified sites with a known effect (4):
- Y81 phosphorylation: RGDRTGRyGATDRSQ | function: molecular association, regulation; intracellular localization | process: transcription, induced | protein binding: RBM21 (induced) | note: ; induces 3' end maturation, regulates anti-hypetrophy function | PMID 38309577
- S89 phosphorylation: RRRRHRHsPTGPPGF | function: molecular association, regulation | process: carcinogenesis, induced; RNA splicing, altered; cell growth, induced; RNA stability, induced | other binding: RNA (induced) | PMID 37334492
- Y500 phosphorylation: SEEPPVDySYYQQDE | function: molecular association, regulation; intracellular localization | process: transcription, induced | protein binding: RBM21 (induced) | note: ; induces 3' end maturation, regulates anti-hypetrophy function | PMID 38309577
- Y971 phosphorylation: LGARGSSyGVTSTES | function: molecular association, regulation; intracellular localization | process: transcription, induced | protein binding: RBM21 (induced) | note: ; induces 3' end maturation, regulates anti-hypetrophy function | PMID 38309577
